MNXR139774: malonyl-CoA:malonyl-CoA malonyltransferase (5,7-dihydroxy-2-methyl-4H-chromen-4-one-forming)

Reaction: 5 malonyl-CoA (MNXM1106093) + 4 H(+) (MNXM1) = 5 CO2 (MNXM13) + 5,7-dihydroxy-2-methyl-4H-chromen-4-one (MNXM14835) + 5 CoA (MNXM727276) + H2O (WATER)
Mass and charge balanced.
EC numbers: 2.3.1.216 (5,7-dihydroxy-2-methylchromone synthase)

The same reaction in each source database:
- KEGG R10238 (malonyl-CoA:malonyl-CoA malonyltransferase (5,7-dihydroxy-2-methyl-4H-chromen-4-one-forming)): 5 Malonyl-CoA <=> 5 CoA + 5,7-Dihydroxy-2-methyl-4H-chromen-4-one + 5 CO2 + H2O
- MetaCyc RXN-11: 5 H+ + 5 malonyl-CoA => 5,7-dihydroxy-2-methylchromone + 5 coenzyme A + 5 CO2 + H2O
- Rhea 34839: 5 malonyl-CoA + 4 H(+) = 5,7-dihydroxy-2-methyl-4H-chromen-4-one + 5 CO2 + 5 CoA + H2O
- ModelSEED rxn21299 (RXN-11.c; malonyl-CoA:malonyl-CoA malonyltransferase (5,7-dihydroxy-2-methyl-4H-chromen-4-one-forming)): 4 H+ + 5 Malonyl-CoA = H2O + 5 CoA + 5 CO2 + 5,7-dihydroxy-2-methylchromone
